NADSYN1
Organism: Homo sapiens
Identifier: Q6IA69
Protein name: Glutamine-dependent NAD(+) synthetase

Regulation collected from pathway and interaction resources:
1. Binding partners, no direction known: CUTC [HPRD, HuRI, IntAct, SPIKE; PMID 16189514, 31515488, 32296183]; NADSYN1 [HINT, HPRD; PMID 31911602, 12547821]

Intercellular roles and location: intracellular